Source: MetaCyc pathway diagram

Processes:
1. glu + ATP + a [2-aminoadipate carrier protein]-L-glutamate => H+ + ADP + phosphate + a [2-aminoadipate carrier protein]-L-glutamate
   catalysed by: ArgX
2. a [2-aminoadipate carrier protein]-L-glutamate + ATP => ADP + a [2-aminoadipate carrier protein]-L-glutamate 5-phosphate
   catalysed by: LysZ
3. a [2-aminoadipate carrier protein]-L-glutamate 5-phosphate + H+ + NADPH => NADP+ + a [2-aminoadipate carrier protein]-L-glutamate 5-semialdehyde + phosphate
   catalysed by: LysY
4. glu + a [2-aminoadipate carrier protein]-L-glutamate 5-semialdehyde => 2-oxoglutarate + a [2-aminoadipate carrier protein]-L-ornithine
   catalysed by: LysJ
5. a [2-aminoadipate carrier protein]-L-ornithine + H2O => L-ornithine + a [2-aminoadipate carrier protein]-L-glutamate
   catalysed by: LysK
6. gln + H2O + 2 ATP + hydrogencarbonate => glu + 2 ADP + phosphate + carbamoyl phosphate + 2 H+
   catalysed by: carbamoyl phosphate synthetase (CarB, CarA) (needs or is activated by ammonium, L-ornithine, IMP, K+, Mg2+) (inhibited by UMP, L-azaserine, 6-diazo-5-oxonorleucine, cyanate, 6-diazo-5-oxo-norvaline, acivicin, L-2-amino-4-oxo-5-chloropentanoate); carbamoyl-phosphate synthetase A (CarB, CarA) (needs or is activated by Mg2+, K+) (inhibited by tris, tetraethylammonium, arg, Li+, tetramethylammonium, triethanolamine); YJL130C (inhibited by UTP); arginine-specific carbamoyl phosphate synthase (YOR303W, YJR109C); CAD protein; carbamoyl-phosphate synthetase P (pyrimidine-specific carbamoyl-phosphate synthetase (small subunit, glutaminase subunit), pyrimidine-specific carbamoyl-phosphate synthetase (large subunit))
7. carbamoyl phosphate + L-ornithine <=> H+ + phosphate + L-citrulline
   catalysed by: ArgF (inhibited by 2-aminobutanoate, δ-N-(phosphonacetyl)-L-ornithine, Zn2+, L-ornithine); ornithine carbamoyltransferase [mitochondrion]; ornithine carbamoyltransferase; ArgF (inhibited by Zn2+, N-δ-(phosphonoacetyl)-L-ornithine, a sulfhydryl reagent); ArgF; ArcB; ArcB (needs or is activated by arg) (inhibited by phosphate, UTP, ADP, CTP, AMP, ATP, GTP); ArgI (inhibited by phosphate, L-norvaline, a sulfhydryl reagent, N-δ-(phosphonoacetyl)-L-ornithine, Zn2+); OTCase (needs or is activated by 2-mercaptoethanol [mitochondrial matrix]) (inhibited by Zn2+ [mitochondrial matrix], L-dithiothreitol [mitochondrial matrix], L-norvaline [mitochondrial matrix])
8. asp + ATP + L-citrulline => H+ + L-arginino-succinate + diphosphate + AMP
   catalysed by: ArgG; argininosuccinate synthase (needs or is activated by Mg2+); arginosuccinate synthetase
9. L-arginino-succinate <=> arg + fumarate
   catalysed by: ASAL; ArgH; ArgH (needs or is activated by Co2+, Ni2+) (inhibited by Zn2+, a sulfhydryl reagent); argininosuccinate lyase

Pathway name: L-arginine biosynthesis IV (archaea)

Identifier: PWY-7400
